# protein AaeX
KEGG ortholog K21695
Symbol: aaeX

Functional classification
- KEGG Orthology (KO) > Not Included in Pathway or Brite > Unclassified: signaling and cellular processes > Structural proteins

Genes in model organisms
- Escherichia coli K-12 MG1655: aaeX
- Pseudomonas aeruginosa PAO1: PA3303a

Cross-references
- TC: 8.A.48

References
- Van Dyk TK et al. Characterization of the Escherichia coli AaeAB efflux pump: a metabolic relief valve? J Bacteriol 186:7196-204 (2004) PMID:15489430
